INPP5E (inositol polyphosphate-5-phosphatase, 72 kDa)
Signalling relations curated in SPIKE. Organism: Homo sapiens.

Upstream: ATM regulates (effect not stated) INPP5E by phosphorylation [Matsuoka 2007, PMID 17525332]